pim1
Schizosaccharomyces pombe, Gene Ontology annotations (PomBase)

Regulator gene: SPBC557.03c, RCC1 family Ran GEF

Targets (1):
- spi1 (SPBC1289.03c), Ran GTPase Spi1: target of guanyl-nucleotide exchange factor activity, genetic interaction, PMID 8887664
